MNXR99373: Beta oxidation of med/long chain fatty acid

Reaction: octanoyl-CoA + 3 FAD + 3 CoA + 3 NAD(+) + 3 H2O = 3 NADH + 4 acetyl-CoA + 3 FADH2 + 9 H(+)
Mass and charge balanced.
Compounds:
- octanoyl-CoA (MNXM1093479; chebi:57386), C29H46N7O17P3S, charge -4, SMILES CCCCCCCC(=O)SCCNC(=O)CCNC(=O)[C@H](O)C(C)(C)COP(=O)([O-])OP(=O)([O-])OC[C@H]1O[C@@H](N2C=NC3=C2N=CN=C3N)[C@H](O)[C@@H]1OP(=O)([O-])[O-]
- FAD (MNXM1364149; chebi:57692), C27H33N9O15P2, charge 0, SMILES CC1=CC2=C(C=C1C)N(C[C@H](O)[C@H](O)[C@H](O)COP(=O)(O)OP(=O)(O)OC[C@H]1O[C@@H](N3C=NC4=C3N=CN=C4N)[C@H](O)[C@@H]1O)C1=NC(=O)NC(=O)C1=N2
- CoA (MNXM727276; chebi:57287), C21H32N7O16P3S, charge -4, SMILES CC(C)(COP(=O)([O-])OP(=O)([O-])OC[C@H]1O[C@@H](N2C=NC3=C2N=CN=C3N)[C@H](O)[C@@H]1OP(=O)([O-])[O-])[C@@H](O)C(=O)NCCC(=O)NCCS
- NAD(+) (MNXM8; chebi:57540), C21H26N7O14P2, charge -1, SMILES NC(=O)C1=CC=C[N+]([C@@H]2O[C@H](COP(=O)([O-])OP(=O)([O-])OC[C@H]3O[C@@H](N4C=NC5=C4N=CN=C5N)[C@H](O)[C@@H]3O)[C@@H](O)[C@H]2O)=C1
- H2O (WATER; mnx:WATER), H2O, charge 0, SMILES [H]O[H]
- NADH (MNXM10; chebi:57945), C21H27N7O14P2, charge -2, SMILES NC(=O)C1=CN([C@@H]2O[C@H](COP(=O)([O-])OP(=O)([O-])OC[C@H]3O[C@@H](N4C=NC5=C4N=CN=C5N)[C@H](O)[C@@H]3O)[C@@H](O)[C@H]2O)C=CC1
- acetyl-CoA (MNXM1104266; chebi:57288), C23H34N7O17P3S, charge -4, SMILES CC(=O)SCCNC(=O)CCNC(=O)[C@H](O)C(C)(C)COP(=O)([O-])OP(=O)([O-])OC[C@H]1O[C@@H](N2C=NC3=C2N=CN=C3N)[C@H](O)[C@@H]1OP(=O)([O-])[O-]
- FADH2 (MNXM1105762; chebi:58307), C27H33N9O15P2, charge -2, SMILES CC1=CC2=C(C=C1C)N(C[C@H](O)[C@H](O)[C@H](O)COP(=O)([O-])OP(=O)([O-])OC[C@H]1O[C@@H](N3C=NC4=C3N=CN=C4N)[C@H](O)[C@@H]1O)C1=C(N2)C(=O)NC(=O)N1
- H(+) (MNXM1; mnx:PROTON), H, charge 1, SMILES [H+]

The same reaction in each source database:
- BiGG FAOXC80 (Beta oxidation of med/long chain fatty acid): 4 Acetyl-CoA + 3 Flavin adenine dinucleotide reduced + 3 H+ + 3 Nicotinamide adenine dinucleotide - reduced = 3 Coenzyme A + 3 Flavin adenine dinucleotide oxidized + 3 H2O H2O + 3 Nicotinamide adenine dinucleotide + Octanoyl-CoA (n-C8:0CoA)
- VMH FAOXC80: 3 Water + 3 Nicotinamide adenine dinucleotide + 3 Coenzyme A + 3 Flavin adenine dinucleotide oxidized + Octanoyl-CoA (n-C8:0CoA) => 3 h + 3 Nicotinamide adenine dinucleotide - reduced + 4 Acetyl-CoA + 3 Flavin adenine dinucleotide reduced
